Organism: Actinobacillus succinogenes (strain ATCC 55618 / DSM 22257 / CCUG 43843 / 130Z)

Sub-pathway: D-glycero-alpha-D-manno-heptose 7-phosphate and D-glycero-beta-D-manno-heptose 7-phosphate from sedoheptulose 7-phosphate
Step 1 of 1: Phosphoheptose isomerase, gene gmhA (Asuc_0532), UniProt A6VLR0, EC 5.3.1.28
  2 D-sedoheptulose 7-phosphate = D-glycero-alpha-D-manno-heptose 7-phosphate + D-glycero-beta-D-manno-heptose 7-phosphate [RHEA:27489]
  Cofactors: Zn(2+)
  Location: Cytoplasm
  Function: Catalyzes the isomerization of sedoheptulose 7-phosphate in D-glycero-D-manno-heptose 7-phosphate.
  Evidence for the pathway: by sequence model

Pathway: D-glycero-D-manno-heptose 7-phosphate biosynthesis (carbohydrate biosynthesis) in Actinobacillus succinogenes (strain ATCC 55618 / DSM 22257 / CCUG 43843 / 130Z).
